RHEA:43464: hexanoyl-CoA + oxidized [electron-transfer flavoprotein] + H(+) = (2E)-hexenoyl-CoA + reduced [electron-transfer flavoprotein]

Left side:
- hexanoyl-CoA [hexanoyl-CoA(4−)]: CHEBI:62620; formula C27H42N7O17P3S, charge -4; SMILES CCCCCC(=O)SCCNC(=O)CCNC(=O)[C@H](O)C(C)(C)COP(=O)([O-])OP(=O)([O-])OC[C@H]1O[C@@H](n2cnc3c(N)ncnc32)[C@H](O)[C@@H]1OP(=O)([O-])[O-]
- oxidized [electron-transfer flavoprotein]: GENERIC:10685; reactive part FAD (CHEBI:57692)
- H(+) [hydron]: CHEBI:15378; formula H, charge 1; SMILES [H+]
Right side:
- (2E)-hexenoyl-CoA [trans-hex-2-enoyl-CoA(4−)]: CHEBI:62077; formula C27H40N7O17P3S, charge -4; SMILES CCC/C=C/C(=O)SCCNC(=O)CCNC(=O)[C@H](O)C(C)(C)COP(=O)([O-])OP(=O)([O-])OC[C@H]1O[C@@H](n2cnc3c(N)ncnc32)[C@H](O)[C@@H]1OP(=O)([O-])[O-]
- reduced [electron-transfer flavoprotein]: GENERIC:10686; reactive part FADH2 (CHEBI:58307)
Reaction SMILES (left to right): CCCCCC(=O)SCCNC(=O)CCNC(=O)[C@H](O)C(C)(C)COP(=O)([O-])OP(=O)([O-])OC[C@H]1O[C@@H](N2C=NC3=C2N=CN=C3N)[C@H](O)[C@@H]1OP(=O)([O-])[O-].CC1=CC2=C(C=C1C)N(C[C@H](O)[C@H](O)[C@H](O)COP(=O)([O-])OP(=O)([O-])OC[C@H]1O[C@@H](N3C=NC4=C3N=CN=C4N)[C@H](O)[C@@H]1O)C1=NC(=O)[N-]C(=O)C1=N2.[H+]>>CCC/C=C/C(=O)SCCNC(=O)CCNC(=O)[C@H](O)C(C)(C)COP(=O)([O-])OP(=O)([O-])OC[C@H]1O[C@@H](N2C=NC3=C2N=CN=C3N)[C@H](O)[C@@H]1OP(=O)([O-])[O-].CC1=CC2=C(C=C1C)N(C[C@H](O)[C@H](O)[C@H](O)COP(=O)([O-])OP(=O)([O-])OC[C@H]1O[C@@H](N3C=NC4=C3N=CN=C4N)[C@H](O)[C@@H]1O)C1=C(N2)C(=O)NC(=O)N1
Status: approved, chemically balanced.
Gene Ontology function: GO:0070991 medium-chain fatty acyl-CoA dehydrogenase activity
Cross-references: MetaCyc RXN-14278
Specific form of: a medium-chain 2,3-saturated fatty acyl-CoA + oxidized [electron-transfer flavoprotein] + H(+) = a medium-chain (2E)-enoyl-CoA + reduced [electron-transfer flavoprotein] (RHEA:14477)

Enzymes curated in Swiss-Prot (30 proteins, 10 organisms):
- Bos taurus (Bovine): ACADM, Medium-chain specific acyl-CoA dehydrogenase, mitochondrial (Q3SZB4; physiological direction left-to-right; by similarity); IVD, Isovaleryl-CoA dehydrogenase, mitochondrial (Q3SZI8; physiological direction left-to-right; by similarity); ACADS, Short-chain specific acyl-CoA dehydrogenase, mitochondrial (Q3ZBF6; physiological direction left-to-right; experimental; PMID:6712627); ACADSB, Short/branched chain specific acyl-CoA dehydrogenase, mitochondrial (Q5EAD4; physiological direction left-to-right; by similarity)
- Homo sapiens (Human): ACADM, Medium-chain specific acyl-CoA dehydrogenase, mitochondrial (P11310; physiological direction left-to-right; experimental; PMID:21237683, PMID:8823175); ACADS, Short-chain specific acyl-CoA dehydrogenase, mitochondrial (P16219; physiological direction left-to-right; experimental; PMID:21237683, PMID:11134486); IVD, Isovaleryl-CoA dehydrogenase, mitochondrial (P26440; physiological direction left-to-right; experimental; PMID:7640268); ACADL, Long-chain specific acyl-CoA dehydrogenase, mitochondrial (P28330; physiological direction left-to-right; experimental; PMID:21237683, PMID:8823175); ACADSB, Short/branched chain specific acyl-CoA dehydrogenase, mitochondrial (P45954; physiological direction left-to-right; experimental; PMID:12855692, PMID:21237683, PMID:7698750)
- Mycobacterium tuberculosis (strain ATCC 25618 / H37Rv): fadE5, Broad-specificity linear acyl-CoA dehydrogenase FadE5 (O53666; experimental; PMID:32601219)
- Mycolicibacterium smegmatis (strain ATCC 700084 / mc(2)155) (Mycobacterium smegmatis): fadE5, Broad-specificity linear acyl-CoA dehydrogenase FadE5 (Q3L887; experimental; PMID:32601219)
- Rattus norvegicus (Rat): Acadm, Medium-chain specific acyl-CoA dehydrogenase, mitochondrial (P08503; physiological direction left-to-right; experimental; PMID:3968063); Ivd, Isovaleryl-CoA dehydrogenase, mitochondrial (P12007; physiological direction left-to-right; by similarity); Acadl, Long-chain specific acyl-CoA dehydrogenase, mitochondrial (P15650; physiological direction left-to-right; by similarity); Acads, Short-chain specific acyl-CoA dehydrogenase, mitochondrial (P15651; physiological direction left-to-right; experimental; PMID:3968063); Acadsb, Short/branched chain specific acyl-CoA dehydrogenase, mitochondrial (P70584; physiological direction left-to-right; experimental; PMID:12855692)
- Macaca fascicularis (Crab-eating macaque) (Cynomolgus monkey): ACADL, Long-chain specific acyl-CoA dehydrogenase, mitochondrial (Q60HI0; physiological direction left-to-right; by similarity); ACADM, Medium-chain specific acyl-CoA dehydrogenase, mitochondrial (Q8HXY8; physiological direction left-to-right; by similarity)
- Mus musculus (Mouse): Acadm, Medium-chain specific acyl-CoA dehydrogenase, mitochondrial (P45952; physiological direction left-to-right; by similarity); Acadl, Long-chain specific acyl-CoA dehydrogenase, mitochondrial (P51174; physiological direction left-to-right; by similarity); Acads, Short-chain specific acyl-CoA dehydrogenase, mitochondrial (Q07417; physiological direction left-to-right; by similarity); Acadsb, Short/branched chain specific acyl-CoA dehydrogenase, mitochondrial (Q9DBL1; physiological direction left-to-right; by similarity); Ivd, Isovaleryl-CoA dehydrogenase, mitochondrial (Q9JHI5; physiological direction left-to-right; by similarity)
- Pan troglodytes (Chimpanzee): ACADM, Medium-chain specific acyl-CoA dehydrogenase, mitochondrial (A5A6I0; physiological direction left-to-right; by similarity)
- Pongo abelii (Sumatran orangutan) (Pongo pygmaeus abelii): ACADS, Short-chain specific acyl-CoA dehydrogenase, mitochondrial (Q5RAS0; physiological direction left-to-right; by similarity); IVD, Isovaleryl-CoA dehydrogenase, mitochondrial (Q5RBD5; physiological direction left-to-right; by similarity); ACADSB, Short/branched chain specific acyl-CoA dehydrogenase, mitochondrial (Q5RF40; physiological direction left-to-right; by similarity)
- Sus scrofa (Pig): ACADM, Medium-chain specific acyl-CoA dehydrogenase, mitochondrial (P41367; physiological direction left-to-right; by similarity); ACADS, Short-chain specific acyl-CoA dehydrogenase, mitochondrial (P79273; physiological direction left-to-right; by similarity); ACADL, Long-chain specific acyl-CoA dehydrogenase, mitochondrial (P79274; physiological direction left-to-right; by similarity)

Literature: PMID:7640268, PMID:8823175, PMID:21237683, PMID:7698750
